# Pamidronic acid (INN)
KEGG drug D07281
Also called: Ribodroat (TN)

Properties
  Formula: C3H11NO7P2
  Exact mass: 235.0011
  Mol weight: 235.07

Efficacy
  Antiresorptive, Farnesylpyrophosphate synthetase inhibitor

Targets
  FDPS

Pathways of the targets
  Terpenoid backbone biosynthesis (hsa00900)

Class
  Musculo-skeletal system agent
  DG03232  Osteoporosis agent
  DG01600  Bisphosphonate

Classification
  Anatomical Therapeutic Chemical (ATC) classification > M MUSCULO-SKELETAL SYSTEM > M05 DRUGS FOR TREATMENT OF BONE DISEASES > M05B DRUGS AFFECTING BONE STRUCTURE AND MINERALIZATION > M05BA Bisphosphonates > M05BA03 Pamidronic acid
  Drug groups > Musculo-skeletal system agent > DG03232  Osteoporosis agent > DG01600  Bisphosphonate > DG00782  Pamidronic acid
  Target-based classification of drugs > Enzymes > Transferases (EC2) > Alkyl/Aryl transferases > FDPS

Comment
  Same as: C07395
  ATC code: M05BA03
  Chemical structure group: DG00782
  Product (DG00782): D00941<JP/US>

Cross-references
  CAS: 40391-99-9
  PubChem: 96024424
  PDB-CCD: 210[PDBj]
  LigandBox: D07281
  NIKKAJI: J221.669H
